# SLC31 family of copper transporters
Class: transporter

Members:
Copper transporter 1: SLC31A1 (solute carrier family 31 member 1)
Copper transporter 2: SLC31A2 (solute carrier family 31 member 2)